Reaction: H2O + 2-Aminobenzoyl-VLRSSKQ-N-(2,4-dinitrophenyl)ethylenediamine <-> SSKQ-N-(2,4-dinitrophenyl)ethylenediamine + 2-Aminobenzoyl-VLR (SABIO-RK)

Homo sapiens: Serine endopeptidases (EC 3.4.21), KLK6 (Q92876). Source: Substrate specificity of human kallikrein 6: salt and glycosaminoglycan activation effects (PMID 16321973).
  H2O + 2-Aminobenzoyl-VLRSSKQ-N-(2,4-dinitrophenyl)ethylenediamine => SSKQ-N-(2,4-dinitrophenyl)ethylenediamine + 2-Aminobenzoyl-VLR; recombinant; pH 7.5, 37 °C; kcat 14.6 s^-1, concentration(2-Aminobenzoyl-VLRSSKQ-N-(2,4-dinitrophenyl)ethylenediamine) 1e-07 to 1e-05 M, kcat/Km(2-Aminobenzoyl-VLRSSKQ-N-(2,4-dinitrophenyl)ethylenediamine) 3.744e+06 M^-1 s^-1, Km(2-Aminobenzoyl-VLRSSKQ-N-(2,4-dinitrophenyl)ethylenediamine) 3.9e-06 M, concentration(unknown compound) 7.5e-09 to 1.5e-08 M
  2-Aminobenzoyl-VLRSSKQ-N-(2,4-dinitrophenyl)ethylenediamine + H2O => 2-Aminobenzoyl-VLR + SSKQ-N-(2,4-dinitrophenyl)ethylenediamine; recombinant; pH 9, 37 °C; concentration(unknown compound) 7.5e-09 to 1.5e-08 M, kcat/Km(2-Aminobenzoyl-VLRSSKQ-N-(2,4-dinitrophenyl)ethylenediamine) 3.62e+05 M^-1 s^-1, Km(2-Aminobenzoyl-VLRSSKQ-N-(2,4-dinitrophenyl)ethylenediamine) 1.38e-05 M, kcat 5 s^-1, concentration(2-Aminobenzoyl-VLRSSKQ-N-(2,4-dinitrophenyl)ethylenediamine) 1e-07 to 1e-05 M